Reaction: Cystyl-Cysteine (MNXM744677) [side 1] = Cystyl-Cysteine (MNXM744677) [side 2]
Mass and charge balanced. Transport between compartments.

The same reaction in each source database:
- BiGG: Cystyl-Cysteine [model boundary] = Cystyl-Cysteine [extracellular]

Names: Exchange of CysCys

Source identifiers: BiGG EX_cyscys_e
MetaNetX MNXR156731
